A KEGG ortholog group

Functional classification:
  KEGG Orthology (KO) > Brite Hierarchies > Protein families: metabolism > Cytochrome P450
  Enzymes > 1. Oxidoreductases > 1.14  Acting on paired donors, with incorporation or reduction of molecular oxygen > 1.14.14  With reduced flavin or flavoprotein as one donor, and incorporation of one atom of oxygen into the other donor > 1.14.14.1  unspecific monooxygenase
  Cytochrome P450 > Cytochrome P450, animal type > CYP4 family

This ortholog is cytochrome P450 family 4 subfamily F12.
KEGG ortholog K17730
Symbol: CYP4F12
EC: 1.14.14.1

Genes in model organisms:
  Homo sapiens (human): CYP4F12

References:
  Bylund J et al. cDna cloning and expression of CYP4F12, a novel human cytochrome P450. Biochem Biophys Res Commun 280:892-7 (2001) doi:10.1006/bbrc.2000.4191
